SEED subsystem: L-Arabinose utilization

Functional roles, each with the reactions it catalyses.

Ribulokinase (EC 2.7.1.16)
  ATP + D-Ribulose <=> ADP + H+ + D-Ribulose5-phosphate (rxn01114)
  ATP + L-Ribulose <=> ADP + H+ + L-ribulose-5-phosphate (rxn01763)
L-2-keto-3-deoxyarabonate dehydratase (EC 4.2.1.43)
  2-dehydro-3-deoxy-L-arabinonate => H2O + 2,5-Dioxopentanoate (rxn01633)
2-ketoglutaric semialdehyde dehydrogenase (EC 1.2.1.26)
  H2O + NADP + 2,5-Dioxopentanoate => NADPH + 2-Oxoglutarate + 2 H+ (rxn00196)
Alpha-N-arabinofuranosidase (EC 3.2.1.55)
  3 H2O + Arabinan <=> 3 L-Arabinose (rxn09988)
Alpha-N-arabinofuranosidase 2 (EC 3.2.1.55)
  3 H2O + Arabinan <=> 3 L-Arabinose (rxn09988)
L-arabinose 1-dehydrogenase (EC 1.1.1.46)
  NAD + L-Arabinose <=> NADH + H+ + L-Arabinono-1,4-lactone (rxn01289)
L-arabinolactonase (EC 3.1.1.15)
  H2O + L-Arabinono-1,4-lactone => H+ + L-Arabinonate (rxn01830)
L-arabonate dehydratase (EC 4.2.1.25)
  L-Arabinonate => H2O + 2-Dehydro-3-deoxy-D-pentonate (rxn01828)
L-arabinose isomerase (EC 5.3.1.4)
  L-Arabinose <=> L-Ribulose (rxn01292)
L-ribulose-5-phosphate 4-epimerase (EC 5.1.3.4)
  L-ribulose-5-phosphate <=> D-Xylulose5-phosphate (rxn04082)
Alpha-arabinosides ABC transport system, permease protein 1
  H2O [inside] + ATP [inside] + L-Arabinose [outside] => ADP [inside] + Phosphate [inside] + H+ [inside] + L-Arabinose [inside] (rxn05173)
Alpha-arabinosides ABC transport system, permease protein 2
  H2O [inside] + ATP [inside] + L-Arabinose [outside] => ADP [inside] + Phosphate [inside] + H+ [inside] + L-Arabinose [inside] (rxn05173)
L-arabinose transport ATP-binding protein AraG (TC 3.A.1.2.2)
  H2O [inside] + ATP [inside] + L-Arabinose [outside] => ADP [inside] + Phosphate [inside] + H+ [inside] + L-Arabinose [inside] (rxn05173)
L-arabinose transport system permease protein (TC 3.A.1.2.2)
  H2O [inside] + ATP [inside] + L-Arabinose [outside] => ADP [inside] + Phosphate [inside] + H+ [inside] + L-Arabinose [inside] (rxn05173)
L-arabinose-binding periplasmic protein precursor AraF (TC 3.A.1.2.2)
  H2O [inside] + ATP [inside] + L-Arabinose [outside] => ADP [inside] + Phosphate [inside] + H+ [inside] + L-Arabinose [inside] (rxn05173)
Arabinose-proton symporter
  H+ [outside] + L-Arabinose [outside] <=> H+ [inside] + L-Arabinose [inside] (rxn05500)
  H+ [outside] + Galactose [outside] <=> H+ [inside] + Galactose [inside] (rxn05566)
  H+ [outside] + Xylose [outside] <=> H+ [inside] + Xylose [inside] (rxn05671)

Class: Carbohydrates > Monosaccharides